Reaction: H2O2 + 2 4-Cresol <-> 2 H2O + 2 4-Methylphenoxy radical (SABIO-RK)

Armoracia rusticana: peroxidase (EC 1.11.1.7). Source: Differential substrate behaviour of phenol and aniline derivatives during oxidation by horseradish peroxidase: kinetic evidence for a two-step mechanism (PMID 15158733).
  4-Cresol + H2O2 => 4-Methylphenoxy radical + H2O; rate law Ping Pong Uni-Uni Bi-Bi; pH 7; rate const. 4.2e+07 ± 2e+06 M^-1 s^-1, Km(4-Cresol) 0.00186 ± 0.0002 M, kcat 1042 ± 83 s^-1, rate const. 2000 ± 330 s^-1, rate const. 5.6e+05 ± 4.2e+04 M^-1 s^-1, concentration(unknown compound) 4e-10 to 1e-09 M, Km(H2O2) 6.129e-05 ± 7.02e-06 M